SUCLA2
Organism: Homo sapiens

Complexes listed under this subunit:
1. Succinyl-CoA ligase: ACLY, SUCLG1, SUCLG2, SUCLA2 [Compleat; PMID 9874242]
2. Succinyl-CoA  ATP variant: SUCLG1, SUCLA2 [CORUM, Compleat, ComplexPortal, KEGG-MEDICUS, PDB, SIGNOR, hu.MAP; PMID 15234968, 14755292, 32627745; PDB:6g4q]